BioModels BIOMD0000000544: Qi2013 - IL-6 and IFN crosstalk model (part 1 of 2)

Organism: cellular organisms
Publication: PMID 23384097
Annotated as: GO:0070102, GO:0060333, Reactome REACT_25078, Reactome REACT_27307, GO:0019221

Qi2013 - IL-6 and IFN crosstalk model
This model [BIOMD0000000544]
describes the crosstalk between IFN-gamma and IL-6 induced signalling; it aims to outline mechanisms and factors that may control the interaction between both signalling pathways, discussing a role of heterodimer formation in signalling dysfunction.
To account for the possibility of different IFNR and gp130 binding sites for STAT1 and STAT3, model 1 [BIOMD0000000543] assumes that there is no competition between STAT1 and STAT3 for the receptor complexes (includes two extra reactions).
The reverse of this is true in model 2 [BIOMD0000000544] where it generally is assumed that there is competition between STAT1 and STAT3 for the receptor complexes.
This model is described in the article:
Elucidating the crosstalk mechanism between IFN-gamma and IL-6 via mathematical modelling.
Qi YF, Huang YX, Wang HY, Zhang Y, Bao YL, Sun LG, Wu Y, Yu CL, Song ZB, Zheng LH, Sun Y, Wang GN, Li YX.
BMC Bioinformatics 2013; 14: 41
Abstract:
BACKGROUND: Interferon-gamma (IFN-gamma) and interleukin-6 (IL-6) are multifunctional cytokines that regulate immune responses, cell proliferation, and tumour development and progression, which frequently have functionally opposing roles. The cellular responses to both cytokines are activated via the Janus kinase/signal transducer and activator of transcription (JAK/STAT) pathway. During the past 10 years, the crosstalk mechanism between the IFN-gamma and IL-6 pathways has been studied widely and several biological hypotheses have been proposed, but the kinetics and detailed crosstalk mechanism remain unclear. RESULTS: Using established mathematical models and new experimental observations of the crosstalk between the IFN-gamma and IL-6 pathways, we constructed a new crosstalk model that considers three possible crosstalk levels: (1) the competition between STAT1 and STAT3 for common receptor docking sites; (2) the mutual negative regulation between SOCS1 and SOCS3; and (3) the negative regulatory effects of the formation of STAT1/3 heterodimers. A number of simulations were tested to explore the consequences of cross-regulation between the two pathways. The simulation results agreed well with the experimental data, thereby demonstrating the effectiveness and correctness of the model. CONCLUSION: In this study, we developed a crosstalk model of the IFN-gamma and IL-6 pathways to theoretically investigate their cross-regulation mechanism. The simulation experiments showed the importance of the three crosstalk levels between the two pathways. In particular, the unbalanced competition between STAT1 and STAT3 for IFNR and gp130 led to preferential activation of IFN-gamma and IL-6, while at the same time the formation of STAT1/3 heterodimers enhanced preferential signal transduction by sequestering a fraction of the activated STATs. The model provided a good explanation of the experimental observations and provided insights that may inform further research to facilitate a better understanding of the cross-regulation mechanism between the two pathways.

Compartments: Extracellular (size 1) GO:0005576; Cell (size 1) GO:0005623; Nucluse1 (size 1) GO:0005634; Nucluse2 (size 1) GO:0005634

Species
- IL6 [Extracellular]: symbol species_1; initial 0; fixed; UniProt P05231 IL6
- IFN [Extracellular]: symbol species_79; initial 0.1; fixed; UniProt P01579 IFNG
- (IFN-R-JAK)2*-STAT3C [Cell]: symbol s118; initial 0; UniProt P01579 IFNG; UniProt P15260 IFNGR1; UniProt O60674 JAK2; UniProt P40763 STAT3
- (IFN-R-JAK)2*-STAT3C* [Cell]: symbol s119; initial 0; UniProt P15260 IFNGR1; UniProt P01579 IFNG; UniProt O60674 JAK2; UniProt P40763 STAT3
- STAT1C*-STAT3C* [Cell]: symbol s120; initial 0; UniProt P40763 STAT3; UniProt P42224 STAT1
- STAT1N*-STAT3N* [Cell]: symbol s122; initial 0; UniProt P40763 STAT3; UniProt P42224 STAT1
- gp80 [Cell]: symbol species_2; initial 8; fixed; UniProt P08887 IL6R
- IL6-gp80 [Cell]: symbol species_3; initial 0; UniProt P08887 IL6R; UniProt P05231 IL6
- gp130 [Cell]: symbol species_4; initial 0.8; fixed; UniProt P40189 IL6ST
- JAK(IFN) [Cell]: symbol species_5; initial 12; UniProt O60674 JAK2
- gp130-JAK [Cell]: symbol species_6; initial 0; UniProt P23458 JAK1; UniProt P40189 IL6ST
- IL6-gp80-gp130-JAK [Cell]: symbol species_7; initial 0; UniProt P05231 IL6; UniProt P08887 IL6R; UniProt P23458 JAK1; UniProt P40189 IL6ST
- (IL6-gp80-gp130-JAK)2 [Cell]: symbol species_8; initial 0; UniProt P08887 IL6R; UniProt P05231 IL6; UniProt P23458 JAK1; UniProt P40189 IL6ST
- (IL6-gp80-gp130-JAK)2* [Cell]: symbol species_9; initial 0; UniProt P08887 IL6R; UniProt P05231 IL6; UniProt P23458 JAK1; UniProt P40189 IL6ST
- (IL6-gp80-gp130-JAK)2*-STAT3C [Cell]: symbol species_10; initial 0; UniProt P40763 STAT3; UniProt P08887 IL6R; UniProt P05231 IL6; UniProt P23458 JAK1; UniProt P40189 IL6ST
- STAT3C [Cell]: symbol species_11; initial 1000; UniProt P40763 STAT3
- STAT3C* [Cell]: symbol species_12; initial 0; UniProt P40763 STAT3
- (IL6-gp80-gp130-JAK)2*-STAT3C* [Cell]: symbol species_13; initial 0; UniProt P40763 STAT3; UniProt P08887 IL6R; UniProt P05231 IL6; UniProt P23458 JAK1; UniProt P40189 IL6ST
- (STAT3C*)2 [Cell]: symbol species_14; initial 0; UniProt P40763 STAT3
- (IL6-gp80-gp130-JAK)2*-SOCS3 [Cell]: symbol species_15; initial 0; UniProt P08887 IL6R; UniProt P05231 IL6; UniProt P23458 JAK1; UniProt P40189 IL6ST; UniProt O14543 SOCS3
- (IL6-gp80-gp130-JAK)2*-SHP2 [Cell]: symbol species_16; initial 0; UniProt P08887 IL6R; UniProt P05231 IL6; UniProt P23458 JAK1; UniProt P40189 IL6ST; UniProt Q06124 PTPN11
- STAT3C-STAT3C* [Cell]: symbol species_18; initial 0; UniProt P40763 STAT3
- SOCS3 [Cell]: symbol species_19; initial 0; UniProt O14543 SOCS3
- PP1 [Cell]: symbol species_20; initial 50; UniProt P62136 PPP1CA
- PP1-STAT3C* [Cell]: symbol species_21; initial 0; UniProt P62136 PPP1CA; UniProt P40763 STAT3
- PP1-(STAT3C*)2 [Cell]: symbol species_22; initial 0; UniProt P40763 STAT3; UniProt P62136 PPP1CA
- mRNA-SOCS3C [Cell]: symbol species_31; initial 0; UniProt O14543 SOCS3
- Grb2 [Cell]: symbol species_32; initial 85; UniProt P62993 GRB2
- (IL6-gp80-gp130-JAK)2*-SHP2* [Cell]: symbol species_33; initial 0; UniProt P05231 IL6; UniProt P08887 IL6R; UniProt P40189 IL6ST; UniProt P23458 JAK1; UniProt Q06124 PTPN11
- (IL6-gp80-gp130-JAK)2*-SHP2*-Grb2 [Cell]: symbol species_34; initial 0; UniProt P08887 IL6R; UniProt P05231 IL6; UniProt P23458 JAK1; UniProt P40189 IL6ST; UniProt Q06124 PTPN11; UniProt P62993 GRB2
- SOS [Cell]: symbol species_35; initial 34; UniProt Q07889 SOS1
- SHP2*-Grb2 [Cell]: symbol species_36; initial 0; UniProt P62993 GRB2; UniProt Q06124 PTPN11
- (IL6-gp80-gp130-JAK)2*-SHP2*-Grb2-SOS [Cell]: symbol species_37; initial 0; UniProt P08887 IL6R; UniProt P05231 IL6; UniProt P40189 IL6ST; UniProt P23458 JAK1; UniProt Q07889 SOS1; UniProt Q06124 PTPN11; UniProt P62993 GRB2
- Ras-GDP [Cell]: symbol species_38; initial 19000; UniProt P01112 HRAS
- (IL6-gp80-gp130-JAK)2*-SHP2*-Grb2-SOS-Ras-GDP [Cell]: symbol species_39; initial 0; UniProt P08887 IL6R; UniProt P05231 IL6; UniProt P23458 JAK1; UniProt P40189 IL6ST; UniProt Q07889 SOS1; UniProt Q06124 PTPN11; UniProt P62993 GRB2; UniProt P01112 HRAS
- Ras-GTP [Cell]: symbol species_40; initial 0; UniProt P01112 HRAS
- Raf [Cell]: symbol species_41; initial 67; UniProt P04049 RAF1
- Raf-Ras-GTP [Cell]: symbol species_42; initial 0; UniProt P04049 RAF1; UniProt P01112 HRAS
- Ras-GTP* [Cell]: symbol species_43; initial 0; UniProt P01112 HRAS
- Raf* [Cell]: symbol species_44; initial 0; UniProt P04049 RAF1
- (IL6-gp80-gp130-JAK)2*-SHP2*-Grb2-SOS-Ras-GTP [Cell]: symbol species_45; initial 0; UniProt P08887 IL6R; UniProt P05231 IL6; UniProt P23458 JAK1; UniProt P40189 IL6ST; UniProt Q06124 PTPN11; UniProt Q07889 SOS1; UniProt P62993 GRB2; UniProt P01112 HRAS
- SHP2*-Grb2-SOS [Cell]: symbol species_46; initial 0; UniProt Q06124 PTPN11; UniProt Q07889 SOS1; UniProt P62993 GRB2
- Grb2-SOS [Cell]: symbol species_47; initial 0; UniProt P62993 GRB2; UniProt Q07889 SOS1
- SHP2* [Cell]: symbol species_48; initial 0; UniProt Q06124 PTPN11
- Phosp1 [Cell]: symbol species_49; initial 67; UniProt P62136 PPP1CA
- Raf*-Phosp1 [Cell]: symbol species_50; initial 0; UniProt P62136 PPP1CA; UniProt P04049 RAF1
- MEK [Cell]: symbol species_51; initial 41667; UniProt Q02750 MAP2K1
- MEK-Raf* [Cell]: symbol species_52; initial 0; UniProt Q02750 MAP2K1; UniProt P04049 RAF1
- MEK-P [Cell]: symbol species_53; initial 0; UniProt Q02750 MAP2K1
- MEK-P-Raf* [Cell]: symbol species_54; initial 0; UniProt Q02750 MAP2K1; UniProt P04049 RAF1
- MEK-PP [Cell]: symbol species_55; initial 0; UniProt Q02750 MAP2K1
- MEK-PP-Phosp2 [Cell]: symbol species_56; initial 0; UniProt P67775 PPP2CA; UniProt Q02750 MAP2K1
- Phosp2 [Cell]: symbol species_57; initial 67; UniProt P67775 PPP2CA
- MEK-P-Phosp2 [Cell]: symbol species_58; initial 0; UniProt P67775 PPP2CA; UniProt Q02750 MAP2K1
- ERK [Cell]: symbol species_59; initial 35000; UniProt P28482 MAPK1
- ERK-MEK-PP [Cell]: symbol species_60; initial 0; UniProt P28482 MAPK1; UniProt Q02750 MAP2K1
- ERK-P [Cell]: symbol species_61; initial 0; UniProt P28482 MAPK1
- ERK-P-MEK-PP [Cell]: symbol species_62; initial 0; UniProt P28482 MAPK1; UniProt Q02750 MAP2K1
- ERK-PP [Cell]: symbol species_63; initial 0; UniProt P28482 MAPK1
- Phosp3 [Cell]: symbol species_64; initial 16667; UniProt P67775 PPP2CA
- ERK-PP-Phosp3 [Cell]: symbol species_65; initial 0; UniProt P28482 MAPK1; UniProt P67775 PPP2CA
- ERK-P-Phosp3 [Cell]: symbol species_66; initial 0; UniProt P28482 MAPK1; UniProt P67775 PPP2CA
- PP2-STAT1N*-STAT3N* [Cell]: symbol s126; initial 0; UniProt P42224 STAT1; UniProt P40763 STAT3; UniProt P67775 PPP2CA
- PP1-STAT1C*-STAT3C* [Cell]: symbol s135; initial 0; UniProt P40763 STAT3; UniProt P42224 STAT1; UniProt P62136 PPP1CA
- CEBPi [Cell]: symbol species_74; initial 40493; UniProt P17676 CEBPB
- CEBP [Cell]: symbol species_75; initial 0; UniProt P17676 CEBPB
- CEBPn [Cell]: symbol species_76; initial 0; UniProt P17676 CEBPB
- R-JAK [Cell]: symbol species_78; initial 0; UniProt P15260 IFNGR1; UniProt O60674 JAK2
- IFN-R-JAK [Cell]: symbol species_80; initial 0; UniProt O60674 JAK2; UniProt P15260 IFNGR1; UniProt P01579 IFNG
- (IFN-R-JAK)2 [Cell]: symbol species_81; initial 0; UniProt P01579 IFNG; UniProt O60674 JAK2; UniProt P15260 IFNGR1
- (IFN-R-JAK)2* [Cell]: symbol species_82; initial 0; UniProt P01579 IFNG; UniProt O60674 JAK2; UniProt P15260 IFNGR1
- (IFN-R-JAK)2*-STAT1C [Cell]: symbol species_83; initial 0; UniProt P01579 IFNG; UniProt O60674 JAK2; UniProt P15260 IFNGR1; UniProt P42224 STAT1
- STAT1C [Cell]: symbol species_84; initial 1000; UniProt P42224 STAT1
- STAT1C* [Cell]: symbol species_85; initial 0; UniProt P42224 STAT1
- (IFN-R-JAK)2*-STAT1C* [Cell]: symbol species_86; initial 0; UniProt P01579 IFNG; UniProt P15260 IFNGR1; UniProt O60674 JAK2; UniProt P42224 STAT1
- (STAT1C*)2 [Cell]: symbol species_87; initial 0; UniProt P42224 STAT1
- (IFN-R-JAK)2*-SHP2 [Cell]: symbol species_88; initial 0; UniProt P01579 IFNG; UniProt P15260 IFNGR1; UniProt O60674 JAK2; UniProt Q06124 PTPN11
- PP1-STAT1C* [Cell]: symbol species_90; initial 0; UniProt P62136 PPP1CA; UniProt P42224 STAT1
- STAT1C-STAT1C* [Cell]: symbol species_91; initial 0; UniProt P42224 STAT1
- mRNA-SOCS1C [Cell]: symbol species_98; initial 0; UniProt O15524 SOCS1
- SOCS1 [Cell]: symbol species_99; initial 0; UniProt O15524 SOCS1
- (IFN-R-JAK)2*-SOCS1 [Cell]: symbol species_100; initial 0; UniProt O60674 JAK2; UniProt P01579 IFNG; UniProt P15260 IFNGR1; UniProt O15524 SOCS1
- PP1-(STAT1C*)2 [Cell]: symbol species_101; initial 0; UniProt P62136 PPP1CA; UniProt P42224 STAT1
- (IFN-R-JAK)2*-STAT1C-SOCS1 [Cell]: symbol species_104; initial 0; UniProt P15260 IFNGR1; UniProt P01579 IFNG; UniProt O60674 JAK2; UniProt P42224 STAT1; UniProt O15524 SOCS1
- (IFN-R-JAK)2*-STAT1C-SHP2-SOCS1 [Cell]: symbol species_105; initial 0; UniProt P15260 IFNGR1; UniProt P01579 IFNG; UniProt O60674 JAK2; UniProt P42224 STAT1; UniProt O15524 SOCS1; UniProt Q06124 PTPN11
- (IFN-R-JAK)2*-STAT1C-SHP2 [Cell]: symbol species_106; initial 0; UniProt P15260 IFNGR1; UniProt P01579 IFNG; UniProt O60674 JAK2; UniProt P42224 STAT1; UniProt Q06124 PTPN11
- R [Cell]: symbol species_107; initial 12; UniProt P15260 IFNGR1
- SHP2 [Cell]: symbol species_108; initial 100; UniProt Q06124 PTPN11
- STAT3* [Cell]: symbol s137; initial 0; fixed; UniProt P40763 STAT3
- STAT1* [Cell]: symbol s136; initial 0; fixed; UniProt P42224 STAT1
- (IL6-gp80-gp130-JAK)2*-STAT1 [Cell]: symbol s138; initial 0; UniProt P08887 IL6R; UniProt P05231 IL6; UniProt P40189 IL6ST; UniProt P23458 JAK1; UniProt P42224 STAT1
- (IL6-gp80-gp130-JAK)2*-STAT1* [Cell]: symbol s139; initial 0; UniProt P08887 IL6R; UniProt P05231 IL6; UniProt P40189 IL6ST; UniProt P23458 JAK1; UniProt P42224 STAT1
- JAK(IL-6) [Cell]: symbol s140; initial 12; UniProt P23458 JAK1
- (STAT1N*)2 [Nucluse1]: symbol species_92; initial 0; UniProt P42224 STAT1
- PP2-STAT1N* [Nucluse1]: symbol species_94; initial 0; UniProt P42224 STAT1; UniProt P67775 PPP2CA
- STAT1N* [Nucluse1]: symbol species_95; initial 0; UniProt P42224 STAT1
- STAT1N [Nucluse1]: symbol species_96; initial 0; UniProt P42224 STAT1
- mRNA-SOCS1N [Nucluse1]: symbol species_97; initial 0; UniProt O15524 SOCS1
- PP2-(STAT1N*)2 [Nucluse1]: symbol species_102; initial 0; UniProt P67775 PPP2CA; UniProt P42224 STAT1
- STAT1N-STAT1N* [Nucluse1]: symbol species_103; initial 0; UniProt P42224 STAT1
- (STAT3N*)2 [Nucluse2]: symbol species_23; initial 0; UniProt P40763 STAT3
- PP2 [Nucluse2]: symbol species_24; initial 60; UniProt P67775 PPP2CA
- PP2-(STAT3N*)2 [Nucluse2]: symbol species_25; initial 0; UniProt P67775 PPP2CA; UniProt P40763 STAT3
- STAT3N* [Nucluse2]: symbol species_26; initial 0; UniProt P40763 STAT3
- PP2-STAT3N* [Nucluse2]: symbol species_27; initial 0; UniProt P67775 PPP2CA; UniProt P40763 STAT3
- STAT3N [Nucluse2]: symbol species_28; initial 0; UniProt P40763 STAT3
- STAT3N-STAT3N* [Nucluse2]: symbol species_29; initial 0; UniProt P40763 STAT3
- mRNA-SOCS3N [Nucluse2]: symbol species_30; initial 0; UniProt O14543 SOCS3

Reactions
1. reaciton-2: JAK(IL-6) [Cell] + gp130 [Cell] <=> gp130-JAK [Cell]
   modifiers: JAK(IL-6) [Cell], gp130 [Cell], gp130-JAK [Cell]
   rate = compartment_1 * (parameter_3 * s140 * species_4 - parameter_4 * species_6)
2. reaction-1: gp80 [Cell] + IL6 [Extracellular] <=> IL6-gp80 [Cell]
   modifiers: gp80 [Cell], IL6 [Extracellular], IL6-gp80 [Cell]
   rate = parameter_1 * species_2 * species_1 - parameter_2 * species_3
3. reaction-10: (IL6-gp80-gp130-JAK)2* [Cell] + STAT3C* [Cell] <=> (IL6-gp80-gp130-JAK)2*-STAT3C* [Cell]
   modifiers: (IL6-gp80-gp130-JAK)2* [Cell], STAT3C* [Cell], (IL6-gp80-gp130-JAK)2*-STAT3C* [Cell]
   rate = compartment_1 * (parameter_17 * species_9 * species_12 - parameter_18 * species_13)
4. reaction-16: 2 STAT3C* [Cell] <=> (STAT3C*)2 [Cell]
   modifiers: STAT3C* [Cell], (STAT3C*)2 [Cell]
   rate = compartment_1 * (parameter_27 * species_12^2 - parameter_28 * species_14)
5. reaction-17: (IL6-gp80-gp130-JAK)2* [Cell] + SHP2 [Cell] <=> (IL6-gp80-gp130-JAK)2*-SHP2 [Cell]
   modifiers: (IL6-gp80-gp130-JAK)2* [Cell], SHP2 [Cell], (IL6-gp80-gp130-JAK)2*-SHP2 [Cell]
   rate = compartment_1 * (parameter_29 * species_9 * species_108 - parameter_30 * species_16)
6. reaction-18: (IL6-gp80-gp130-JAK)2*-SHP2 [Cell] => (IL6-gp80-gp130-JAK)2 [Cell] + SHP2 [Cell]
   modifier: (IL6-gp80-gp130-JAK)2*-SHP2 [Cell]
   rate = compartment_1 * parameter_31 * species_16
7. reaction-19: STAT3C* [Cell] + PP1 [Cell] <=> PP1-STAT3C* [Cell]
   modifiers: STAT3C* [Cell], PP1 [Cell], PP1-STAT3C* [Cell]
   rate = compartment_1 * (parameter_32 * species_12 * species_20 - parameter_33 * species_21)
8. reaction-20: PP1-STAT3C* [Cell] => STAT3C [Cell] + PP1 [Cell]
   modifier: PP1-STAT3C* [Cell]
   rate = compartment_1 * parameter_34 * species_21
9. reaction-21: (STAT3C*)2 [Cell] + PP1 [Cell] <=> PP1-(STAT3C*)2 [Cell]
   modifiers: (STAT3C*)2 [Cell], PP1 [Cell], PP1-(STAT3C*)2 [Cell]
   rate = compartment_1 * (parameter_35 * species_14 * species_20 - parameter_36 * species_22)
10. reaction-22: PP1-(STAT3C*)2 [Cell] => STAT3C-STAT3C* [Cell] + PP1 [Cell]
   modifier: PP1-(STAT3C*)2 [Cell]
   rate = compartment_1 * parameter_37 * species_22
11. reaction-23: STAT3C [Cell] + STAT3C* [Cell] <=> STAT3C-STAT3C* [Cell]
   modifiers: STAT3C [Cell], STAT3C* [Cell], STAT3C-STAT3C* [Cell]
   rate = compartment_1 * (parameter_38 * species_11 * species_12 - parameter_39 * species_18)
12. reaction-24: (STAT3C*)2 [Cell] => (STAT3N*)2 [Nucluse2]
   modifier: (STAT3C*)2 [Cell]
   rate = parameter_40 * species_14
13. reaction-25: (STAT3N*)2 [Nucluse2] <=> 2 STAT3N* [Nucluse2]
   modifiers: (STAT3N*)2 [Nucluse2], STAT3N* [Nucluse2]
   rate = c3 * (parameter_41 * species_23 - parameter_42 * species_26^2)
14. reaction-26: PP2 [Nucluse2] + STAT3N* [Nucluse2] <=> PP2-STAT3N* [Nucluse2]
   modifiers: PP2 [Nucluse2], STAT3N* [Nucluse2], PP2-STAT3N* [Nucluse2]
   rate = c3 * (parameter_43 * species_24 * species_26 - parameter_44 * species_27)
15. reaction-27: PP2-STAT3N* [Nucluse2] => STAT3N [Nucluse2] + PP2 [Nucluse2]
   modifier: PP2-STAT3N* [Nucluse2]
   rate = c3 * parameter_45 * species_27
16. reaction-28: PP2 [Nucluse2] + (STAT3N*)2 [Nucluse2] <=> PP2-(STAT3N*)2 [Nucluse2]
   modifiers: PP2 [Nucluse2], (STAT3N*)2 [Nucluse2], PP2-(STAT3N*)2 [Nucluse2]
   rate = c3 * (parameter_46 * species_24 * species_23 - parameter_47 * species_25)
17. reaction-29: PP2-(STAT3N*)2 [Nucluse2] => PP2 [Nucluse2] + STAT3N-STAT3N* [Nucluse2]
   modifier: PP2-(STAT3N*)2 [Nucluse2]
   rate = c3 * parameter_48 * species_25
18. reaction-3: IL6-gp80 [Cell] + gp130-JAK [Cell] <=> IL6-gp80-gp130-JAK [Cell]
   modifiers: IL6-gp80 [Cell], gp130-JAK [Cell], IL6-gp80-gp130-JAK [Cell]
   rate = compartment_1 * (parameter_5 * species_3 * species_6 - parameter_6 * species_7)
19. reaction-30: STAT3N-STAT3N* [Nucluse2] <=> STAT3N* [Nucluse2] + STAT3N [Nucluse2]
   modifiers: STAT3N-STAT3N* [Nucluse2], STAT3N* [Nucluse2], STAT3N [Nucluse2]
   rate = c3 * (parameter_49 * species_29 - parameter_50 * species_26 * species_28)
20. reaction-31: STAT3N [Nucluse2] => STAT3C [Cell]
   modifier: STAT3N [Nucluse2]
   rate = parameter_51 * species_28
21. reaction-32: (nothing) => mRNA-SOCS3N [Nucluse2]
   modifiers: (STAT3N*)2 [Nucluse2] (raises the rate)
   rate = c3 * function_1(parameter_52, parameter_53, species_23)
22. reaction-33: mRNA-SOCS3N [Nucluse2] => mRNA-SOCS3C [Cell]
   modifier: mRNA-SOCS3N [Nucluse2]
   rate = parameter_54 * species_30
23. reaction-34: (nothing) => SOCS3 [Cell]
   modifiers: mRNA-SOCS3C [Cell] (raises the rate)
   rate = compartment_1 * function_2(parameter_55, species_31)
24. reaction-35: (IL6-gp80-gp130-JAK)2* [Cell] + SOCS3 [Cell] <=> (IL6-gp80-gp130-JAK)2*-SOCS3 [Cell]
   modifiers: (IL6-gp80-gp130-JAK)2* [Cell], SOCS3 [Cell], (IL6-gp80-gp130-JAK)2*-SOCS3 [Cell]
   rate = compartment_1 * (parameter_56 * species_9 * species_19 - parameter_57 * species_15)
25. reaction-36: mRNA-SOCS3C [Cell] => (nothing)
   modifier: mRNA-SOCS3C [Cell]
   rate = compartment_1 * parameter_58 * species_31
26. reaction-37: SOCS3 [Cell] => (nothing)
   modifier: SOCS3 [Cell]
   rate = compartment_1 * parameter_59 * species_19
27. reaction-38: (IL6-gp80-gp130-JAK)2*-SOCS3 [Cell] => (IL6-gp80-gp130-JAK)2 [Cell] + SOCS3 [Cell]
   modifier: (IL6-gp80-gp130-JAK)2*-SOCS3 [Cell]
   rate = compartment_1 * parameter_60 * species_15
28. reaction-39: (IL6-gp80-gp130-JAK)2*-SHP2 [Cell] <=> (IL6-gp80-gp130-JAK)2*-SHP2* [Cell]
   modifiers: (IL6-gp80-gp130-JAK)2*-SHP2 [Cell], (IL6-gp80-gp130-JAK)2*-SHP2* [Cell]
   rate = compartment_1 * (parameter_61 * species_16 - parameter_62 * species_33)
29. reaction-40: (IL6-gp80-gp130-JAK)2*-SHP2* [Cell] + Grb2 [Cell] <=> (IL6-gp80-gp130-JAK)2*-SHP2*-Grb2 [Cell]
   modifiers: (IL6-gp80-gp130-JAK)2*-SHP2* [Cell], Grb2 [Cell], (IL6-gp80-gp130-JAK)2*-SHP2*-Grb2 [Cell]
   rate = compartment_1 * (parameter_63 * species_33 * species_32 - parameter_64 * species_34)
30. reaction-41: SOS [Cell] + (IL6-gp80-gp130-JAK)2*-SHP2*-Grb2 [Cell] <=> (IL6-gp80-gp130-JAK)2*-SHP2*-Grb2-SOS [Cell]
   modifiers: SOS [Cell], (IL6-gp80-gp130-JAK)2*-SHP2*-Grb2 [Cell], (IL6-gp80-gp130-JAK)2*-SHP2*-Grb2-SOS [Cell]
   rate = compartment_1 * (parameter_65 * species_35 * species_34 - parameter_66 * species_37)
31. reaction-42: Ras-GDP [Cell] + (IL6-gp80-gp130-JAK)2*-SHP2*-Grb2-SOS [Cell] <=> (IL6-gp80-gp130-JAK)2*-SHP2*-Grb2-SOS-Ras-GDP [Cell]
   modifiers: Ras-GDP [Cell], (IL6-gp80-gp130-JAK)2*-SHP2*-Grb2-SOS [Cell], (IL6-gp80-gp130-JAK)2*-SHP2*-Grb2-SOS-Ras-GDP [Cell]
   rate = compartment_1 * (parameter_67 * species_38 * species_37 - parameter_68 * species_39)
32. reaction-43: (IL6-gp80-gp130-JAK)2*-SHP2*-Grb2-SOS-Ras-GDP [Cell] <=> Ras-GTP [Cell] + (IL6-gp80-gp130-JAK)2*-SHP2*-Grb2-SOS [Cell]
   modifiers: (IL6-gp80-gp130-JAK)2*-SHP2*-Grb2-SOS-Ras-GDP [Cell], Ras-GTP [Cell], (IL6-gp80-gp130-JAK)2*-SHP2*-Grb2-SOS [Cell]
   rate = compartment_1 * (parameter_69 * species_39 - parameter_70 * species_40 * species_37)
33. reaction-44: Ras-GTP [Cell] + Raf [Cell] <=> Raf-Ras-GTP [Cell]
   modifiers: Ras-GTP [Cell], Raf [Cell], Raf-Ras-GTP [Cell]
   rate = compartment_1 * (parameter_71 * species_40 * species_41 - parameter_72 * species_42)
34. reaction-45: Raf-Ras-GTP [Cell] <=> Ras-GTP* [Cell] + Raf* [Cell]
   modifiers: Raf-Ras-GTP [Cell], Ras-GTP* [Cell], Raf* [Cell]
   rate = compartment_1 * (parameter_73 * species_42 - parameter_74 * species_43 * species_44)
35. reaction-46: (IL6-gp80-gp130-JAK)2*-SHP2*-Grb2-SOS [Cell] + Ras-GTP* [Cell] <=> (IL6-gp80-gp130-JAK)2*-SHP2*-Grb2-SOS-Ras-GTP [Cell]
   modifiers: (IL6-gp80-gp130-JAK)2*-SHP2*-Grb2-SOS [Cell], Ras-GTP* [Cell], (IL6-gp80-gp130-JAK)2*-SHP2*-Grb2-SOS-Ras-GTP [Cell]
   rate = compartment_1 * (parameter_75 * species_37 * species_43 - parameter_76 * species_45)
36. reaction-47: (IL6-gp80-gp130-JAK)2*-SHP2*-Grb2-SOS-Ras-GTP [Cell] <=> (IL6-gp80-gp130-JAK)2*-SHP2*-Grb2-SOS [Cell] + Ras-GDP [Cell]
   modifiers: (IL6-gp80-gp130-JAK)2*-SHP2*-Grb2-SOS-Ras-GTP [Cell], (IL6-gp80-gp130-JAK)2*-SHP2*-Grb2-SOS [Cell], Ras-GDP [Cell]
   rate = compartment_1 * (parameter_77 * species_45 - parameter_78 * species_37 * species_38)
37. reaction-48: (IL6-gp80-gp130-JAK)2*-SHP2*-Grb2-SOS [Cell] <=> SHP2*-Grb2-SOS [Cell] + (IL6-gp80-gp130-JAK)2* [Cell]
   modifiers: (IL6-gp80-gp130-JAK)2*-SHP2*-Grb2-SOS [Cell], SHP2*-Grb2-SOS [Cell], (IL6-gp80-gp130-JAK)2* [Cell]
   rate = compartment_1 * (parameter_79 * species_37 - parameter_80 * species_46 * species_9)
38. reaction-49: SHP2*-Grb2-SOS [Cell] <=> Grb2-SOS [Cell] + SHP2* [Cell]
   modifiers: SHP2*-Grb2-SOS [Cell], Grb2-SOS [Cell], SHP2* [Cell]
   rate = compartment_1 * (parameter_81 * species_46 - parameter_82 * species_47 * species_48)
39. reaction-50: Grb2-SOS [Cell] <=> Grb2 [Cell] + SOS [Cell]
   modifiers: Grb2-SOS [Cell], Grb2 [Cell], SOS [Cell]
   rate = compartment_1 * (parameter_83 * species_47 - parameter_84 * species_32 * species_35)
40. reaction-51: SHP2* [Cell] => SHP2 [Cell]
   modifier: SHP2* [Cell]
   rate = compartment_1 * function_3(species_48, parameter_86, parameter_85)
41. reaction-52: (IL6-gp80-gp130-JAK)2*-SHP2* [Cell] <=> (IL6-gp80-gp130-JAK)2* [Cell] + SHP2* [Cell]
   modifiers: (IL6-gp80-gp130-JAK)2*-SHP2* [Cell], (IL6-gp80-gp130-JAK)2* [Cell], SHP2* [Cell]
   rate = compartment_1 * (parameter_87 * species_33 - parameter_88 * species_9 * species_48)
42. reaction-53: Grb2 [Cell] + SHP2* [Cell] <=> SHP2*-Grb2 [Cell]
   modifiers: Grb2 [Cell], SHP2* [Cell], SHP2*-Grb2 [Cell]
   rate = compartment_1 * (parameter_89 * species_32 * species_48 - parameter_90 * species_36)
43. reaction-54: (IL6-gp80-gp130-JAK)2*-SHP2*-Grb2 [Cell] <=> (IL6-gp80-gp130-JAK)2* [Cell] + SHP2*-Grb2 [Cell]
   modifiers: (IL6-gp80-gp130-JAK)2*-SHP2*-Grb2 [Cell], (IL6-gp80-gp130-JAK)2* [Cell], SHP2*-Grb2 [Cell]
   rate = compartment_1 * (parameter_91 * species_34 - parameter_92 * species_9 * species_36)
44. reaction-55: SOS [Cell] + SHP2*-Grb2 [Cell] <=> SHP2*-Grb2-SOS [Cell]
   modifiers: SOS [Cell], SHP2*-Grb2 [Cell], SHP2*-Grb2-SOS [Cell]
   rate = compartment_1 * (parameter_93 * species_35 * species_36 - parameter_94 * species_46)
45. reaction-56: (IL6-gp80-gp130-JAK)2*-SHP2* [Cell] + Grb2-SOS [Cell] <=> (IL6-gp80-gp130-JAK)2*-SHP2*-Grb2-SOS [Cell]
   modifiers: (IL6-gp80-gp130-JAK)2*-SHP2* [Cell], Grb2-SOS [Cell], (IL6-gp80-gp130-JAK)2*-SHP2*-Grb2-SOS [Cell]
   rate = compartment_1 * (parameter_95 * species_33 * species_47 - parameter_96 * species_37)
46. reaction-57: Phosp1 [Cell] + Raf* [Cell] <=> Raf*-Phosp1 [Cell]
   modifiers: Phosp1 [Cell], Raf* [Cell], Raf*-Phosp1 [Cell]
   rate = compartment_1 * (parameter_97 * species_49 * species_44 - parameter_98 * species_50)
47. reaction-58: Raf*-Phosp1 [Cell] => Raf [Cell] + Phosp1 [Cell]
   modifier: Raf*-Phosp1 [Cell]
   rate = compartment_1 * parameter_99 * species_50